MNXR194250: reaction in the MetaNetX namespace

Reaction: cholesteryl (11Z)-octadecenoate (MNXM1364341) + CoA (MNXM727276) = cholesterol (MNXM726122) + (11Z)-octadecenoyl-CoA (MNXM728520)
Mass and charge balanced.
Compounds:
- cholesteryl (11Z)-octadecenoate (MNXM1364341; chebi:88768), C45H78O2, charge 0, SMILES CCCCCC/C=C\CCCCCCCCCC(=O)O[C@H]1CC[C@@]2(C)C(=CC[C@H]3[C@@H]4CC[C@H]([C@H](C)CCCC(C)C)[C@@]4(C)CC[C@@H]32)C1
- CoA (MNXM727276; chebi:57287), C21H32N7O16P3S, charge -4, SMILES CC(C)(COP(=O)([O-])OP(=O)([O-])OC[C@H]1O[C@@H](N2C=NC3=C2N=CN=C3N)[C@H](O)[C@@H]1OP(=O)([O-])[O-])[C@@H](O)C(=O)NCCC(=O)NCCS
- cholesterol (MNXM726122; chebi:16113), C27H46O, charge 0, SMILES CC(C)CCC[C@@H](C)[C@H]1CC[C@H]2[C@@H]3CC=C4C[C@@H](O)CC[C@]4(C)[C@H]3CC[C@]12C
- (11Z)-octadecenoyl-CoA (MNXM728520; chebi:75121), C39H64N7O17P3S, charge -4, SMILES CCCCCC/C=C\CCCCCCCCCC(=O)SCCNC(=O)CCNC(=O)[C@H](O)C(C)(C)COP(=O)([O-])OP(=O)([O-])OC[C@H]1O[C@@H](N2C=NC3=C2N=CN=C3N)[C@H](O)[C@@H]1OP(=O)([O-])[O-]

The same reaction in each source database:
- Rhea 64324: (11Z)-octadecenoyl-CoA + cholesterol = cholesteryl (11Z)-octadecenoate + CoA
